RHEA:37475: (4Z,7Z,10Z,13Z,16Z,19Z)-docosahexaenoyl-CoA + 1-hexadecanoyl-sn-glycero-3-phosphocholine = 1-hexadecanoyl-2-(4Z,7Z,10Z,13Z,16Z,19Z-docosahexaenoyl)-sn-glycero-3-phosphocholine + CoA

Left side:
- (4Z,7Z,10Z,13Z,16Z,19Z)-docosahexaenoyl-CoA [(4Z,7Z,10Z,13Z,16Z,19Z)-docosahexaenoyl-CoA(4−)]: CHEBI:74298; formula C43H62N7O17P3S, charge -4; SMILES CC/C=C\C/C=C\C/C=C\C/C=C\C/C=C\C/C=C\CCC(=O)SCCNC(=O)CCNC(=O)[C@H](O)C(C)(C)COP(=O)([O-])OP(=O)([O-])OC[C@H]1O[C@@H](n2cnc3c(N)ncnc32)[C@H](O)[C@@H]1OP(=O)([O-])[O-]
- 1-hexadecanoyl-sn-glycero-3-phosphocholine: CHEBI:72998; formula C24H50NO7P, charge 0; SMILES CCCCCCCCCCCCCCCC(=O)OC[C@@H](O)COP(=O)([O-])OCC[N+](C)(C)C
Right side:
- 1-hexadecanoyl-2-(4Z,7Z,10Z,13Z,16Z,19Z-docosahexaenoyl)-sn-glycero-3-phosphocholine: CHEBI:74963; formula C46H80NO8P, charge 0; SMILES CC/C=C\C/C=C\C/C=C\C/C=C\C/C=C\C/C=C\CCC(=O)O[C@H](COC(=O)CCCCCCCCCCCCCCC)COP(=O)([O-])OCC[N+](C)(C)C
- CoA [coenzyme A(4−)]: CHEBI:57287; formula C21H32N7O16P3S, charge -4; SMILES CC(C)(COP(=O)([O-])OP(=O)([O-])OC[C@H]1O[C@@H](n2cnc3c(N)ncnc32)[C@H](O)[C@@H]1OP(=O)([O-])[O-])[C@@H](O)C(=O)NCCC(=O)NCCS
Reaction SMILES (left to right): CC/C=C\C/C=C\C/C=C\C/C=C\C/C=C\C/C=C\CCC(=O)SCCNC(=O)CCNC(=O)[C@H](O)C(C)(C)COP(=O)([O-])OP(=O)([O-])OC[C@H]1O[C@@H](N2C=NC3=C2N=CN=C3N)[C@H](O)[C@@H]1OP(=O)([O-])[O-].CCCCCCCCCCCCCCCC(=O)OC[C@@H](O)COP(=O)([O-])OCC[N+](C)(C)C>>CC/C=C\C/C=C\C/C=C\C/C=C\C/C=C\C/C=C\CCC(=O)O[C@H](COC(=O)CCCCCCCCCCCCCCC)COP(=O)([O-])OCC[N+](C)(C)C.CC(C)(COP(=O)([O-])OP(=O)([O-])OC[C@H]1O[C@@H](N2C=NC3=C2N=CN=C3N)[C@H](O)[C@@H]1OP(=O)([O-])[O-])[C@@H](O)C(=O)NCCC(=O)NCCS
Status: approved, chemically balanced.
Gene Ontology function: GO:0047184 1-acylglycerophosphocholine O-acyltransferase activity
Specific form of: a 1-acyl-sn-glycero-3-phosphocholine + an acyl-CoA = a 1,2-diacyl-sn-glycero-3-phosphocholine + CoA (RHEA:12937)

Enzymes curated in Swiss-Prot (6 proteins, 4 organisms):
- Mus musculus (Mouse): Lpcat1, Lysophosphatidylcholine acyltransferase 1 (Q3TFD2; physiological direction left-to-right; experimental; PMID:16704971); Lpcat4, Lysophospholipid acyltransferase LPCAT4 (Q6NVG1; physiological direction left-to-right; experimental; PMID:41740885)
- Danio rerio (Zebrafish) (Brachydanio rerio): lpcat1, Lysophosphatidylcholine acyltransferase 1 (Q1LWG4; physiological direction left-to-right; by similarity)
- Homo sapiens (Human): LPCAT4, Lysophospholipid acyltransferase LPCAT4 (Q643R3; physiological direction left-to-right; by similarity); LPCAT1, Lysophosphatidylcholine acyltransferase 1 (Q8NF37; physiological direction left-to-right; by similarity)
- Rattus norvegicus (Rat): Lpcat1, Lysophosphatidylcholine acyltransferase 1 (Q1HAQ0; physiological direction left-to-right; by similarity)

Literature: PMID:16704971, PMID:18287005
